# beta-Carboline
KEGG compound C20157
Also called: Norharman

Properties:
  Formula: C11H8N2
  Exact mass: 168.0687
  Mol weight: 168.19

Cross-references:
  CAS: 244-63-3
  PubChem: 135626616
  ChEBI: 109895
  KNApSAcK: C00026537
  PDB-CCD: NRH[PDBj]
